Organism: Campylobacter hominis (strain ATCC BAA-381 / DSM 21671 / CCUG 45161 / LMG 19568 / NCTC 13146 / CH001A)

Sub-pathway: L-seryl-tRNA(Sec) from L-serine and tRNA(Sec)
Step 1 of 1: Serine--tRNA ligase, gene serS (CHAB381_0210), UniProt A7HZX6, EC 6.1.1.11
  tRNA(Ser) + L-serine + ATP = L-seryl-tRNA(Ser) + AMP + diphosphate + H(+) [RHEA:12292]
  tRNA(Sec) + L-serine + ATP = L-seryl-tRNA(Sec) + AMP + diphosphate + H(+) [RHEA:42580]
  Location: Cytoplasm
  Function: Catalyzes the attachment of serine to tRNA(Ser). Is also able to aminoacylate tRNA(Sec) with serine, to form the misacylated tRNA L-seryl-tRNA(Sec), which will be further converted into selenocysteinyl-tRNA(Sec).
  Evidence for the pathway: by sequence model

Pathway: selenocysteinyl-tRNA(Sec) biosynthesis (aminoacyl-trna biosynthesis) in Campylobacter hominis (strain ATCC BAA-381 / DSM 21671 / CCUG 45161 / LMG 19568 / NCTC 13146 / CH001A).
